EC 1.10.3.2: laccase (BRENDA) (part 18 of 24)
Reaction: 4 benzenediol +

Protein in Basidiomycota: unidentified fungal isolate [Jordaan 2004]
Substrates and products in Basidiomycota: 2,2'-azinobis(3-ethylbenzothiazoline-6-sulfonic acid) + O2 -> ? + H2O [Jordaan 2004]; 3-dimethylaminobenzoic acid + 3-methyl-2-benzothiazolinone hydrazone + O2 -> ? + H2O (ratio of substrates 1:0.07) [Jordaan 2004]; guaiacol + O2 -> ? + H2O [Jordaan 2004]; syringic acid + O2 -> ? + H2O [Jordaan 2004]
Inhibitors (-) in Basidiomycota: hydroxylamine (competitive) [Jordaan 2004]; Sodium azide (strong) [Jordaan 2004]; thioglycolic acid (mixed competitive inhibition after a lag-phase) [Jordaan 2004]
Ki in Basidiomycota: 0.011 mM for Sodium azide (pH 4.5, 25°C) [Jordaan 2004]; 0.802 mM for thioglycolic acid (pH 4.5, 25°C) [Jordaan 2004]; 1.01 mM for hydroxylamine (pH 4.5, 25°C) [Jordaan 2004]
KM in Basidiomycota: 0.0123 mM for 2,2'-azinobis(3-ethylbenzothiazoline-6-sulfonic acid) (pH 4.0, 25°C) [Jordaan 2004]; 0.026 mM for syringic acid (pH 4.5, 25°C) [Jordaan 2004]; 0.251 mM for guaiacol (pH 6.0, 25°C) [Jordaan 2004]; 6.9 mM for 3-dimethylaminobenzoic acid (pH 6.0, 25°C) [Jordaan 2004]
kcat in Basidiomycota: 10.1 s-1 for syringic acid (pH 4.5, 25°C) [Jordaan 2004]; 42.1 s-1 for guaiacol (pH 6.0, 25°C) [Jordaan 2004]; 368 s-1 for 3-dimethylaminobenzoic acid (pH 6.0, 25°C) [Jordaan 2004]; 778 s-1 for 2,2'-azinobis(3-ethylbenzothiazoline-6-sulfonic acid) (pH 4.0, 25°C) [Jordaan 2004]
kcat/KM in Basidiomycota: 53 mM-1 s-1 for 3-dimethylaminobenzoic acid (pH 6.0, 25°C) [Jordaan 2004]; 168 mM-1 s-1 for guaiacol (pH 6.0, 25°C) [Jordaan 2004]; 388 mM-1 s-1 for syringic acid (pH 4.5, 25°C) [Jordaan 2004]; 63000 mM-1 s-1 for 2,2'-azinobis(3-ethylbenzothiazoline-6-sulfonic acid) (pH 4, 25°C) [Jordaan 2004]
Specific activity in Basidiomycota: 52 µmol/min/mg (pH 4.5, 25°C) [Jordaan 2004]
Source tissue in Basidiomycota: culture supernatant [Jordaan 2004]
pH optimum in Basidiomycota: 4 (substrate 2,2-azinobis(3-ethylbenzothiazoline-6-sulfonic acid)) [Jordaan 2004]; 4.5 (substrate syringic acid) [Jordaan 2004]; 6 (substrates guaiacol, 3-dimethylaminobenzoic acid, 3-methyl-2-benzothiazolinone hydrazone) [Jordaan 2004]

Protein in Phlebia fascicularia: best enzyme induction by growth on malt extract, comparison of growth media [Arora 2002]; studied in [Dong 2004]
Substrates and products in Phlebia fascicularia: guaiacol + O2 -> ? + H2O [Arora 2002, Dong 2004]; 2,2'-azinobis(3-ethylbenzothiazoline-6-sulfonic acid) + O2 -> ? + H2O [Dong 2004]; 2,6-dimethoxyphenol + O2 -> ? + H2O [Dong 2004]
Metals and ions in Phlebia fascicularia: copper (contains 4 copper atoms per protein molecule) [Dong 2004]
Inhibitors (-) in Phlebia fascicularia: azide (complete inhibition) [Dong 2004]; cyanide (complete inhibition) [Dong 2004]; EDTA (partiall inhibition) [Dong 2004]
KM in Phlebia fascicularia: 0.00086 mM for 2,6-dimethoxyphenol (Lac II, 70°C, pH 3.0) [Dong 2004]; 0.00118 mM for 2,6-dimethoxyphenol (Lac I, 70°C, pH 3.0) [Dong 2004]; 0.4 mM for guaiacol (Lac II, 70°C, pH 4.0) [Dong 2004]; 0.405 mM for guaiacol (Lac I, 70°C, pH 4.0) [Dong 2004]; 0.41 mM for 2,2'-azinobis(3-ethylbenzothiazoline-6-sulfonic acid) (Lac II, 70°C, pH 2.2) [Dong 2004]; 0.42 mM for 2,2'-azinobis(3-ethylbenzothiazoline-6-sulfonic acid) (Lac I, 70°C, pH 2.2) [Dong 2004]
Source tissue in Phlebia fascicularia: culture supernatant (two isozymes, growth on tryptone and glucose) [Dong 2004]
Post-translational modification in Phlebia fascicularia: glycoprotein (Lac I, 3.6%, Lac II 4% carbohydrate content) [Dong 2004]
Subunits in Phlebia fascicularia: monomer (1 * 60000, SDS-PAGE, isozymes Lac I and Lac II) [Dong 2004]
Molecular weight in Phlebia fascicularia: 60000 Da (gel filtration, isozymes Lac I and Lac II) [Dong 2004]
pH optimum in Phlebia fascicularia: 2.2 (Lac I and Lac II, substrate 2,2-azinobis(3-ethylbenzothiazoline-6-sulfonic acid)) [Dong 2004]; 3 (Lac I and Lac II, substrate 2,6-dimethoxyphenol) [Dong 2004]; 4 (Lac I and Lac II, substrate guaiacol) [Dong 2004]
Temperature optimum in Phlebia fascicularia: 70 °C (Lac I and Lac II) [Dong 2004]
pI in Phlebia fascicularia: 3 (isoelectric focusing, isozyme Lac II) [Dong 2004]; 4.7-4.8 (isoelectric focusing, isozyme Lac I) [Dong 2004]
pH stability in Phlebia fascicularia: 6-9 (90% residual activity after 24 h incungation) [Dong 2004]
Thermal stability in Phlebia fascicularia: 40 °C (stable below) [Dong 2004]
Purification in Phlebia fascicularia: isozymes Lac I, Lac II [Dong 2004]

Protein in Streptomyces sp. LAO: studied in [Gogotya 2021]
Activators (+) in Streptomyces sp. LAO: Urea (100 mM, 1.06fold activation) [Gogotya 2021]
Inhibitors (-) in Streptomyces sp. LAO: CaCl2 (1 mM, 30 min, 90.15% residual activity) [Gogotya 2021]; CuSO4 (1 mM, 30 min, 90.81% residual activity) [Gogotya 2021]; EDTA (100 mM, 93.1% residual activity) [Gogotya 2021]; FeCl2 (1 mM, 30 min, 84.47% residual activity) [Gogotya 2021]; KCl (1 mM, 30 min, 80.25% residual activity) [Gogotya 2021]; MgCl2 (1 mM, 30 min, 89.34% residual activity) [Gogotya 2021]; NaN3 (100 mM, 96.28% residual activity) [Gogotya 2021]; NiCl2 (1 mM, 30 min, 80.65% residual activity) [Gogotya 2021]; SDS (100 mM, 69.93% residual activity) [Gogotya 2021]; ZnSO4 (1 mM, 30 min, 84.52% residual activity) [Gogotya 2021]
Localisation in Streptomyces sp. LAO: extracellular [Gogotya 2021]
pH optimum in Streptomyces sp. LAO: 8 [Gogotya 2021]
pH range in Streptomyces sp. LAO: 2-10 (pH 2.0: about 70% of maximal activity, pH 10.0: about 80% of maximal activity) [Gogotya 2021]
Temperature optimum in Streptomyces sp. LAO: 90 °C [Gogotya 2021]
Temperature range in Streptomyces sp. LAO: 30-100 °C (30°C: about 70% of maximal activity, 100°C: about 90% of maximal activity) [Gogotya 2021]
pH stability in Streptomyces sp. LAO: 4 (180 min, 66.45% residual activity) [Gogotya 2021]; 7 (180 min, 102.02% residual activity) [Gogotya 2021]; 8 (180 min, 119.53% residual activity) [Gogotya 2021]; 9 (180 min, 86.45% residual activity) [Gogotya 2021]; 10 (180 min, 82.84% residual activity) [Gogotya 2021]
Thermal stability in Streptomyces sp. LAO: 100 °C (after 90 min enzyme activity increases to 138.76% and subsequently decreases, displaying residual activity of 69.90% at 270 min) [Gogotya 2021]
Organic solvents in Streptomyces sp. LAO: Acetone (20%, 75.9% residual activity after 16 h of preincubation) [Gogotya 2021]; Ethanol (20%, 82.3% residual activity after 16 h of preincubation) [Gogotya 2021]; Methanol (20%, 85.12% residual activity after 16 h of preincubation) [Gogotya 2021]; propanol (20%, 79.1% residual activity after 16 h of preincubation) [Gogotya 2021]
Application in Streptomyces sp. LAO: biotechnology (robust catalytic efficiency in the presence of organic solvents suggest its industrial and biotechnological application potentials for the sustainable development of green chemistry) [Gogotya 2021]

Protein in Rigidoporus microporus: studied in [Geiger 1986, Garzillo 2001]; formerly Rigidoporus microporus [Nicolini 2013]
Substrates and products in Rigidoporus microporus: coniferic acid + O2 -> ? + H2O [Geiger 1986]; ferulic acid + O2 -> 3-(4-hydroxy-3-oxo-cyclohexa-1,5-dienyl)-acrylic acid + H2O [Geiger 1986]; guaiacol + O2 -> 6-methoxycyclohexa-2,4-dienone + H2O [Geiger 1986]; p-coumaric acid + O2 -> ? + H2O [Geiger 1986]; quinol + O2 -> ? + H2O [Geiger 1986]; sinapic acid + O2 -> 3-(3,5-dimethoxy-4-oxo-cyclohexa-1,5-dienyl)-acrylic acid + H2O [Geiger 1986]; sinapic acid + O2 -> ? + H2O [Geiger 1986]; thioglycolic lignin + O2 -> ? [Geiger 1986]; syringaldazine + O2 -> ? [Nicolini 2013]
Metals and ions in Rigidoporus microporus: copper [Geiger 1986]; copper (3-4 gatom Cu per mol) [Garzillo 2001]
Inhibitors (-) in Rigidoporus microporus: potassium cyanide (66-73% at 0.1 mM) [Geiger 1986]
Specific activity in Rigidoporus microporus: depending on isozyme, substrate and pH [Geiger 1986]
Localisation in Rigidoporus microporus: extracellular [Geiger 1986]
Source tissue in Rigidoporus microporus: culture filtrate [Geiger 1986]; mycelium [Garzillo 2001]
Subunits in Rigidoporus microporus: monomer (1 * 51000-59000, laccase 1 and 2, SDS-PAGE) [Geiger 1986, Garzillo 2001]; 3D homology models [Garzillo 2001]
Molecular weight in Rigidoporus microporus: 52000-59000 Da (gel filtration) [Geiger 1986]
pH optimum in Rigidoporus microporus: 5.6 (laccase 1) [Geiger 1986]; 6 (laccase 2) [Geiger 1986]; 6.5 (assay at) [Nicolini 2013]
Temperature optimum in Rigidoporus microporus: 30 °C (assay at) [Nicolini 2013]
Cloning in Rigidoporus microporus: Laccase-encoding cDNA, expression and procedure optimization of a recombinant His-tagged laccase expressed in supercompetent Escherichia coli strain B F-dcm ompT hsdS (rB-, mB-) gal lambda (DE3) [Nicolini 2013]
Purification in Rigidoporus microporus: recombinant His-taagged enzyme from supercompetent Escherichia coli cells, procedure optimization including affinity chromatography and gel filtration [Nicolini 2013]

Protein in Pleurotus floridanus: studied in [Das 2000, Das 2001]
Substrates and products in Pleurotus floridanus: guaiacol + O2 -> 6-methoxycyclohexa-2,4-dienone + H2O [Das 2000, Das 2001]; o-dianisidine -> ? [Das 2000, Das 2001]
Metals and ions in Pleurotus floridanus: copper (4 gatom per mol) [Das 2000]; copper (2 gatom per mol) [Das 2001]
Inhibitors (-) in Pleurotus floridanus: azide [Das 2000]; CN- [Das 2000]; azide (100 inhibition at 0.1 mM) [Das 2001]; CN- (100% inhibition at 1 mM) [Das 2001]; Fe2+ (50% inhibition at 50 mM) [Das 2001]; NaCl (80% inhibition at 50 mM) [Das 2001]; sodium dodecylsulfate (50% inhibition at 1%) [Das 2001]; Zn2+ (50% inhibition at 50 mM) [Das 2001]
KM in Pleurotus floridanus: 0.13 mM for o-Dianisidine [Das 2000]; 30 mM for guaiacol [Das 2000]; 0.045 mM for o-Dianisidine (isoenzyme L2) [Das 2001]; 2.8 mM for guaiacol (isoenzyme L2) [Das 2001]
Subunits in Pleurotus floridanus: monomer (1 * 77000, isoenzyme L1, SDS-PAGE) [Das 2000]; monomer (1 * 70000, SDS-PAGE, isoenzyme L2) [Das 2001]
Molecular weight in Pleurotus floridanus: 77000 Da (1 * 77000, isoenzyme L1, SDS-PAGE) [Das 2000]; 82000 Da (gel filtration, isoenzyme L1) [Das 2000]; 70000 Da (1 * 70000, SDS-PAGE, isoenzyme L2) [Das 2001]; 73000 Da (gel filtration, isoenzyme L2) [Das 2001]
Temperature optimum in Pleurotus floridanus: 50 °C [Das 2000, Das 2001]
Organic solvents in Pleurotus floridanus: chloroform (1:1 buffer-chloroform, completely stable for 2 h) [Das 2000]
Purification in Pleurotus floridanus: isozyme L1 [Das 2000]; isozyme L2 [Das 2001]

Protein in Streptomyces coelicolor: studied in [Skalova 2007, Dube 2008]; SCO6712 (Q9XAL8) [Guan 2018]
Substrates and products in Streptomyces coelicolor: 2,2'-azino-bis(3-ethylbenzthiazoline-6-sulfonic acid) + O2 -> ? [Dube 2008]; 2,6-dimethoxyphenol + O2 -> ? [Dube 2008]; syringaldazine + O2 -> ? (the enzyme is able to rapidly decolourize the dye Indigo carmine in the presence of syringaldehyde as a redox mediator, at pH 9.0 and 45°C) [Dube 2008]
Metals and ions in Streptomyces coelicolor: Cu2+ (a copper-containing enzyme) [Dube 2008]; copper (multicopper enzyme) [Guan 2018]
Inhibitors (-) in Streptomyces coelicolor: no inhibition by EDTA at 1-10 mM [Dube 2008]; NaN3 (22% inhibition at 10 mM, no inhibition by 1 mM NaN3) [Dube 2008]
Specific activity in Streptomyces coelicolor: 8 µmol/min/mg (purified recombinant enzyme, with substrate 2,2'-azinobis(3-ethylbenzo-6-thiazolinesulfonic) acid at pH 4.0) [Dube 2008]
Variants in Streptomyces coelicolor: Y108A (Tyr108 does form an integral part of the active site and affects enzyme kinetics) [Guan 2018]; Y108F (Tyr108 does form an integral part of the active site and affects enzyme kinetics) [Guan 2018]; Y229A (over 10fold increase in activity) [Guan 2018]
pH optimum in Streptomyces coelicolor: 4 (assay at, substrate 2,2'-azinobis(3-ethylbenzo-6-thiazolinesulfonic) acid) [Dube 2008]; 9 (assay at, substrate 2,6-dimethoxyphenol) [Dube 2008]
pH range in Streptomyces coelicolor: 4-9 (activity range, dependent on the substrate) [Dube 2008]
Temperature optimum in Streptomyces coelicolor: 60 °C (at pH 4.0) [Dube 2008]
Temperature range in Streptomyces coelicolor: 30-70 °C [Dube 2008]
pH stability in Streptomyces coelicolor: 3-9 (purified recombinant enzyme, 48 h, 30°C, completely stable) [Dube 2008]
Thermal stability in Streptomyces coelicolor: 70 °C (purified recombinant enzyme, 90% remaining activity after 25 min, 50% remaining actiivty after 110 min) [Dube 2008]
Crystal structure in Streptomyces coelicolor: hanging-drop vapour-diffusion technique. The enzyme crystallizes in a primitive tetragonal lattice, with unit-cell parameters a = b = 179.8, c = 175.3 A. The crystals belong to either space group P4(1)2(1)2 or P4(3)2(1)2. The self-rotation function shows the presence of a noncrystallographic threefold axis in the structure [Skalova 2007]
Cloning in Streptomyces coelicolor: recombinant expression in Streptomyces lividans, the enzyme is secreted [Dube 2008]; expression in Escherichia coli [Guan 2018]
Purification in Streptomyces coelicolor: extracellular recombinant enzyme expressed in Streptomyces lividans to homogeneity [Dube 2008]
Application in Streptomyces coelicolor: the enzyme may be used in a variety of biotechnological applications, including textile dye bleaching, pulp bleaching, bioremediation, polymer synthesis and biosensors [Dube 2008]
Names used in Streptomyces coelicolor: SLAC [Dube 2008]; Benzenediol:oxygen oxidoreductase [Guan 2018]

Protein in Klebsiella pneumoniae: studied in [Liu 2017]
Substrates and products in Klebsiella pneumoniae: 2,2'-azino-bis-(3-ethylbenzthiazoline-6-sulfonic acid) + O2 -> ? [Liu 2017]; 2,6-dimethoxyphenol + O2 -> ? [Liu 2017]
Metals and ions in Klebsiella pneumoniae: Ba2+ (about 15% loss of maximal activity at 10 mM, about 20% loss of activity at 50 mM) [Liu 2017]; Ca2+ (about 15% loss of maximal activity at 10 mM, about 25% loss of activity at 50 mM) [Liu 2017]; Cu2+ (multicopper enzyme) [Liu 2017]; Mg2+ (about 10% loss of maximal activity at 10 mM, about 20% loss of activity at 50 mM) [Liu 2017]; Mn2+ (about 10% loss of maximal activity at 10 mM, about 20% loss of activity at 50 mM) [Liu 2017]
KM in Klebsiella pneumoniae: 1.24 mM for 2,6-dimethoxyphenol (pH 8.0, 70°C) [Liu 2017]; 5.33 mM for 2,2'-azino-bis-(3-ethylbenzthiazoline-6-sulfonic acid) (pH 4.0, 35°C) [Liu 2017]
kcat in Klebsiella pneumoniae: 1.02 s-1 for 2,2'-azino-bis-(3-ethylbenzthiazoline-6-sulfonic acid) (pH 4.0, 35°C) [Liu 2017]; 2.93 s-1 for 2,6-dimethoxyphenol (pH 8.0, 70°C) [Liu 2017]
kcat/KM in Klebsiella pneumoniae: 0.19 mM-1 s-1 for 2,2'-azino-bis-(3-ethylbenzthiazoline-6-sulfonic acid) (pH 4.0, 35°C) [Liu 2017]; 2.36 mM-1 s-1 for 2,6-dimethoxyphenol (pH 8.0, 70°C) [Liu 2017]
Subunits in Klebsiella pneumoniae: x * 55600, SDS-PAGE [Liu 2017]
pH optimum in Klebsiella pneumoniae: 4 (substrate: 2,2'-azino-bis-(3-ethylbenzthiazoline-6-sulfonic acid)) [Liu 2017]; 8 (substrate: 2,6-dimethoxyphenol) [Liu 2017]
pH range in Klebsiella pneumoniae: 3.5-4.5 (pH 3.5: about 55% of maximal activity, pH 4.5: about 60% of maximal activity, substrate: 2,2'-azino-bis-(3-ethylbenzthiazoline-6-sulfonic acid)) [Liu 2017]; 7.5-8.5 (pH 7.5: about 45% of maximal activity, pH 8.5: about 35% of maximal activity, substrate: 2,6-dimethoxyphenol) [Liu 2017]
Temperature optimum in Klebsiella pneumoniae: 35 °C (substrate: 2,2'-azino-bis-(3-ethylbenzthiazoline-6-sulfonic acid)) [Liu 2017]; 70 °C (substrate: 2,6-dimethoxyphenol) [Liu 2017]
Temperature range in Klebsiella pneumoniae: 30-40 °C (30°C: about 50% of maximal activity, 40°C: about 60% of maximal activity, substrate: 2,2'-azino-bis-(3-ethylbenzthiazoline-6-sulfonic acid)) [Liu 2017]; 45-80 °C (45°C: about 60% of maximal activity, 80°C: about 65% of maximal activity, substrate: 2,6-dimethoxyphenol) [Liu 2017]
pH stability in Klebsiella pneumoniae: 5-9 [Liu 2017]
Thermal stability in Klebsiella pneumoniae: 30-70 °C [Liu 2017]
Cloning in Klebsiella pneumoniae: expression in Escherichia coli [Liu 2017]
Application in Klebsiella pneumoniae: environmental protection (laccase can be efficiently used to decolorize synthetic dye and is a suitable candidate for the treatment of wastewater from industrial effluents) [Liu 2017]

Protein in Phellinus ribis: studied in [Min 2001]
Substrates and products in Phellinus ribis: 2 catechol + O2 -> 2 6-hydroxycyclohexa-2,4-dienone + 2 H2O [Min 2001]; 2,2'-azinobis(3-ethylbenzothiazoline-6-sulfonic acid) + O2 -> ? [Min 2001]; 2,6-dimethoxyphenol + O2 -> ? + H2O [Min 2001]; ferulic acid + O2 -> 3-(4-hydroxy-3-oxo-cyclohexa-1,5-dienyl)-acrylic acid + H2O [Min 2001]; guaiacol + O2 -> 6-methoxycyclohexa-2,4-dienone + H2O [Min 2001]; o-dianisidine -> ? [Min 2001]; sinapic acid + O2 -> 3-(3,5-dimethoxy-4-oxo-cyclohexa-1,5-dienyl)-acrylic acid + H2O [Min 2001]; sinapic acid + O2 -> ? + H2O [Min 2001]; syringaldazine + O2 -> ? [Min 2001]; vanillic acid + O2 -> 4-carboxy-2-methoxycyclohexa-2,4-dienone + H2O [Min 2001]
Metals and ions in Phellinus ribis: copper (one gatom per mol) [Min 2001]; Manganese (1 gatom per mol) [Min 2001]; Zinc (2 gatom per mol) [Min 2001]
Activators (+) in Phellinus ribis: H2O2 (slight activation, increased by Mn2+) [Min 2001]; Mn2+ (activation in presence of H2O2) [Min 2001]
Inhibitors (-) in Phellinus ribis: azide (85% inhibition at 1 mM) [Min 2001]; thioglycolic acid (85% inhibition at 1 mM) [Min 2001]
KM in Phellinus ribis: 0.01 mM for syringaldazine [Min 2001]; 0.038 mM for 2,6-dimethoxyphenol [Min 2001]; 0.21 mM for 2,2'-azinobis(3-ethylbenzothiazoline-6-sulfonic acid) [Min 2001]
Post-translational modification in Phellinus ribis: glycoprotein (sugar content 28%) [Min 2001]
Subunits in Phellinus ribis: dimer (2 * 76000, SDS-PAGE, N-terminal amino acid sequence) [Min 2001]
Molecular weight in Phellinus ribis: 14000 Da (gel filtration) [Min 2001]; 76000 Da (2 * 76000, SDS-PAGE, N-terminal amino acid sequence) [Min 2001]
pH optimum in Phellinus ribis: 4-6 [Min 2001]

Protein in Stenotrophomonas maltophilia: studied in [Galai 2008, Khatami 2022]
Substrates and products in Stenotrophomonas maltophilia: 2 catechol + O2 -> 2 1,2-benzoquinone + 2 H2O [Galai 2008]; 2,2'-azino-bis(3-ethylbenzthiazoline-6-sulfonic acid) + O2 -> ? [Galai 2008]; syringaldazine + O2 -> ? [Galai 2008]
Metals and ions in Stenotrophomonas maltophilia: Ca2+ (10 mM, weak activation) [Galai 2008]; Cu2+ (laccase activity is increased 2.6-fold by the addition of 10 mM copper sulfate) [Galai 2008]; Mg2+ (10 mM, weak activation) [Galai 2008]
Activators (+) in Stenotrophomonas maltophilia: Triton-X-100 (activated by addition of 0.1% (v/v) Triton-X-100) [Galai 2008]
Inhibitors (-) in Stenotrophomonas maltophilia: EDTA (5 mM, complete inhibition) [Galai 2008]; Fe2+ (10 mM, about 75% inhibition) [Galai 2008]; Mn2+ (10 mM, about 30% inhibition) [Galai 2008]; Sodium azide (5 mM, 40% inhibition) [Galai 2008]; Urea (0.4 mM, complete inhibition) [Galai 2008]; Zn2+ (10 mM, about 30% inhibition) [Galai 2008]
KM in Stenotrophomonas maltophilia: 0.025 mM for catechol (40°C, pH 4.5) [Galai 2008]; 0.05 mM for syringaldazine (40°C, pH 4.5) [Galai 2008]; 0.7 mM for 2,2'-azino-bis(3-ethylbenzthiazoline-6-sulfonic acid) (40°C, pH 4.5) [Galai 2008]
pH optimum in Stenotrophomonas maltophilia: 7 (in 50 mM phosphate buffer with syringaldazine as substrate) [Galai 2008]
Temperature optimum in Stenotrophomonas maltophilia: 40 °C (substrate: syringaldazine) [Galai 2008]
Temperature range in Stenotrophomonas maltophilia: 30-70 °C (30°C: about 30% of maximal activity, 70°C: about 50% of maximal activity) [Galai 2008]
pH stability in Stenotrophomonas maltophilia: 6-9 (1 h, stable) [Galai 2008]
Thermal stability in Stenotrophomonas maltophilia: 40 °C (30 min, 52% loss of activity) [Galai 2008]; 50 °C (30 min, 75% loss of activity) [Galai 2008]; 70 °C (30 min, complete inactivation) [Galai 2008]
Application in Stenotrophomonas maltophilia: environmental protection (laccases are very important in removing environmental pollutants, detoxification from wastewater) [Khatami 2022]; industry (application of laccases in chemical processes and industrial usages, such as bioremediation, nanobiotechnology, woodworking industries, bleaching of paper pulp, dyeing in the textile industry) [Khatami 2022]

Protein in Volvariella volvacea: growth medium supplemented with copper [Chen 2004]
Substrates and products in Volvariella volvacea: 2,2'-azinobis(3-ethylbenzothiazoline-6-sulfonic acid) + O2 -> ? + H2O [Chen 2004]; 2,6-dimethoxyphenol + H2O -> ? (about 5% of the activity with 2,2-azinobis(3-ethylbenzothiazoline-6-sulfonic acid)) [Chen 2004]; poor substrates: guaiacol, catechol, no substrate: tyrosine, L-3,4-dimethoxyphenol, dihydroxyphenylalanine [Chen 2004]; syringaldazine + O2 -> ? (about 17% of the activity with 2,2-azinobis(3-ethylbenzothiazoline-6-sulfonic acid)) [Chen 2004]
Inhibitors (-) in Volvariella volvacea: azide (0.1 mM, 100% inhibition) [Chen 2004]; cysteine (0.1 mM, 100% inhibition) [Chen 2004]; dithiothreitol (0.1 mM, 100% inhibition) [Chen 2004]; EDTA (1 mM, 20% inhibition) [Chen 2004]; thioglycolic acid (1 mM, 100% inhibition) [Chen 2004]
KM in Volvariella volvacea: 0.01 mM for syringaldazine (pH 5.6, 45°C) [Chen 2004]; 0.03 mM for 2,2'-azinobis(3-ethylbenzothiazoline-6-sulfonic acid) (pH 3.0, 45°C) [Chen 2004]; 0.57 mM for 2,6-dimethoxyphenol (pH 4.6, 45°C) [Chen 2004]
Specific activity in Volvariella volvacea: 2.8 µmol/min/mg (substrate 2,6-dimethoxyphenol, pH 4.6) [Chen 2004]; 3.4 µmol/min/mg (substrate syringaldazine, pH 5.6) [Chen 2004]; 13.5 µmol/min/mg (substrate 2,2-azinobis(3-ethylbenzothiazoline-6-sulfonic acid), pH 3.0) [Chen 2004]
Source tissue in Volvariella volvacea: culture supernatant [Chen 2004]
Subunits in Volvariella volvacea: x * 58000, SDS-PAGE [Chen 2004]; N-terminal amino acid sequence [Chen 2004]
Molecular weight in Volvariella volvacea: 58000 Da (x * 58000, SDS-PAGE) [Chen 2004]
pH optimum in Volvariella volvacea: 3 (substrate 2,2-azinobis(3-ethylbenzothiazoline-6-sulfonic acid)) [Chen 2004]; 4.6 (substrate 2,6-dimethoxyphenol) [Chen 2004]; 5.6 (substrate syringaldazine) [Chen 2004]
Temperature optimum in Volvariella volvacea: 45 °C (substrate 2,2-azinobis(3-ethylbenzothiazoline-6-sulfonic acid)) [Chen 2004]
pI in Volvariella volvacea: 4.2 (isoelectric focusing) [Chen 2004]

Protein in Sinorhizobium meliloti: studied in [Rosconi 2005]
Metals and ions in Sinorhizobium meliloti: (NH4)2SO4 (4fold activation) [Rosconi 2005]; imidazole (about 2fold activation) [Rosconi 2005]; K2SO4 (3.2fold activation) [Rosconi 2005]; Na2SO4 (3.5fold activation) [Rosconi 2005]
Inhibitors (-) in Sinorhizobium meliloti: 2-mercaptoethanol [Rosconi 2005]; Cu2+ [Rosconi 2005]; Fe3+ [Rosconi 2005]; Mn2+ [Rosconi 2005]; NaCl [Rosconi 2005]; NaCN [Rosconi 2005]; NaF [Rosconi 2005]; reduced glutathione [Rosconi 2005]
Specific activity in Sinorhizobium meliloti: 0.402 µmol/min/mg (purified enzyme) [Rosconi 2005]
Localisation in Sinorhizobium meliloti: periplasm [Rosconi 2005]
Subunits in Sinorhizobium meliloti: dimer (2 * 45000, SDS-PAGE) [Rosconi 2005]
Molecular weight in Sinorhizobium meliloti: 45000 Da (2 * 45000, SDS-PAGE) [Rosconi 2005]
pI in Sinorhizobium meliloti: 6.2 (isoelectric focusing) [Rosconi 2005]
pH stability in Sinorhizobium meliloti: 4-8 (the purified enzyme retains its original activity after 24 h of incubation at pH between 4.0 and 8.0 and after 3 h of incubation at 70°C, pH 7.2 and supplemented with 1.3 M (NH4)2SO4) [Rosconi 2005]
Thermal stability in Sinorhizobium meliloti: 70 °C (the purified enzyme retains its original activity after 24 h of incubation at pH between 4.0 and 8.0 and after 3 h of incubation at 70°C, pH 7.2 and supplemented with 1.3 M (NH4)2SO4) [Rosconi 2005]; 75 °C (purified enzyme, inactivation) [Rosconi 2005]
Stability in Sinorhizobium meliloti: ammonium sulfate stabilizes [Rosconi 2005]; no satnilization by EDTA and Cu2+ [Rosconi 2005]
Storage in Sinorhizobium meliloti: the purified enzyme retains its original activity after 24 h of incubation at pH between 4.0 and 8.0 and after 3 h of incubation at 70°C, pH 7.2 and supplemented with 1.3 M (NH4)2SO4 [Rosconi 2005]
Purification in Sinorhizobium meliloti: native enzyme 29fold by a two-step procedure involving heat treatment and immobilized metal affinity chromatography [Rosconi 2005]

Protein in Leucocalocybe mongolica: studied in [Li 2010]
Substrates and products in Leucocalocybe mongolica: 2,2'-azino-bis(3-ethylbenzthiazoline-6-sulfonic acid) + O2 -> ? (100% activity) [Li 2010]; 2-methoxyphenol + O2 -> ? (8.6% activity compared to 2,2'-azino-bis(3-ethylbenzthiazoline-6-sulfonic acid)) [Li 2010]; catechol + O2 -> ? (11.5% activity compared to 2,2'-azino-bis(3-ethylbenzthiazoline-6-sulfonic acid)) [Li 2010]; hydroquinone + O2 -> ? (13.5% activity compared to 2,2'-azino-bis(3-ethylbenzthiazoline-6-sulfonic acid)) [Li 2010]; no activity with L-tyrosine [Li 2010]; N,N-dimethyl-1,4-phenylenediamine + O2 -> ? (49.4% activity compared to 2,2'-azino-bis(3-ethylbenzthiazoline-6-sulfonic acid)) [Li 2010]; pyrogallol + O2 -> ? (3.5% activity compared to 2,2'-azino-bis(3-ethylbenzthiazoline-6-sulfonic acid)) [Li 2010]
Metals and ions in Leucocalocybe mongolica: Cu2+ (the enzyme is strongly stimulated by Cu2+) [Li 2010]
Inhibitors (-) in Leucocalocybe mongolica: Al3+ (weak inhibition) [Li 2010]; Fe2+ (weak inhibition) [Li 2010]; Hg2+ (strong inhibition) [Li 2010]; Pb2+ (weak inhibition) [Li 2010]
KM in Leucocalocybe mongolica: 0.0023 mM for 2,2'-azino-bis(3-ethylbenzthiazoline-6-sulfonic acid) (in 67 mM sodium acetate buffer (pH 4.5), at 30°C) [Li 2010]
kcat in Leucocalocybe mongolica: 1480 s-1 for 2,2'-azino-bis(3-ethylbenzthiazoline-6-sulfonic acid) (in 67 mM sodium acetate buffer (pH 4.5), at 30°C) [Li 2010]
kcat/KM in Leucocalocybe mongolica: 643500 mM-1 s-1 for 2,2'-azino-bis(3-ethylbenzthiazoline-6-sulfonic acid) (in 67 mM sodium acetate buffer (pH 4.5), at 30°C) [Li 2010]
Specific activity in Leucocalocybe mongolica: the specific activity of the crude enzyme in 67 mM sodium acetate buffer (pH 4.5), at 30°C, using 2,2'-azino-bis(3-ethylbenzthiazoline-6-sulfonic acid) as substrate is 11.3 units/mg, the specific activity of the 131fold purification enzyme in 67 mM sodium acetate buffer (pH 4.5), at 30°C, using 2,2'-azino-bis(3-ethylbenzthiazoline-6-sulfonic acid) as substrate is 1480 units/mg. One unit of enzyme activity is defined as the amount of enzyme required to produce an absorbance increase at 420 nm of 1 per minute per ml of reaction mixture [Li 2010]
Function in Leucocalocybe mongolica: physiological function (laccase inhibits HIV-1 reverse transcriptase and proliferation of hepatoma Hep-G2 cells and breast cancer MCF-7 cells with an IC50 of 0.00065 mM, 0.0014 mM, and 0.0042 mM, respectively, indicating that it is also an antipathogenic protein) [Li 2010]
Subunits in Leucocalocybe mongolica: monomer (1 * 66000, SDS-PAGE) [Li 2010]
Molecular weight in Leucocalocybe mongolica: 66000 Da (1 * 66000, SDS-PAGE) [Li 2010]
pH optimum in Leucocalocybe mongolica: 2-3 (purified enzyme) [Li 2010]
pH range in Leucocalocybe mongolica: 2-8 (the activity rises abruptly when the pH is increased from slightly below 2.0. The activity declines sharply when the pH is raised from 4.0 to 5.0 and is indiscernible at pH 6.0-8.0) [Li 2010]
Temperature optimum in Leucocalocybe mongolica: 30 °C (purified enzyme) [Li 2010]
Temperature range in Leucocalocybe mongolica: 5-70 °C (the enzyme activity increases by about 70% to its maximum at 30°C when the temperature is elevated from 5°C, and then falls to about 10% of the maximal value when the temperature is raised to 70°C) [Li 2010]
Purification in Leucocalocybe mongolica: DEAE-cellulose column chromatography, CM-cellulose column chromatography, Q-Sepharose column chromatography, and Superdex 75 gel filtration [Li 2010]

References:
[Geiger 1986] Geiger, J.P.; Rio, B.; Nandris, D.; Nicole, M. Laccases of Rigidoporus lignosus and Phellinus noxius (1986), Appl. Biochem. Biotechnol., 12, 121-133.
[Garzillo 2001] Garzillo, A.M.; Colao, M.C.; Buonocore, V.; Oliva, R.; Falcigno, L.; Saviano, M.; Santoro, A.M.; Zappala, R.; Bonomo, R.P.; Bianco, C.; Giardina, P.; Palmieri, G.; Sannia, G. Structural and kinetic characterization of native laccases from Pleurotus ostreatus, Rigidoporus lignosus, and Trametes trogii (2001), J. Protein Chem., 20, 191-201.
[Das 2000] Das, N.; Chakraborty, T.K.; Mukherjee, M. Purification and characterization of laccase-1 from Pleurotus florida (2000), Folia Microbiol. (Praha), 45, 447-451.
[Das 2001] Das, N.; Chakraborty, T.K.; Mukherjee, M. Purification and characterization of a growth-regulating laccase from Pleurotus florida (2001), J. Basic Microbiol., 41, 261-267.
[Min 2001] Min, K.L.; Kim, Y.H.; Kim, Y.W.; Jung, H.S.; Hah, Y.C. Characterization of a novel laccase produced by the wood-rotting fungus Phellinus ribis (2001), Arch. Biochem. Biophys., 392, 279-286.
[Jordaan 2004] Jordaan, J.; Pletschke, B.I.; Leukes, W.D. Purification and partial characterization of a thermostable laccase from an unidentified basidiomycete (2004), Enzyme Microb. Technol., 34, 635-641.
[Chen 2004] Chen, S.; Ge, W.; Buswell, J.A. Biochemical and molecular characterization of a laccase from the edible straw mushroom, Volvariella volvacea (2004), Eur. J. Biochem., 271, 318-328.
[Arora 2002] Arora, D.S.; Rampal, P. Laccase production by some Phlebia species (2002), J. Basic Microbiol., 42, 295-301.
[Dong 2004] Dong, J.L.; Zhang, Y.Z. Purification and characterization of two laccase isoenzymes from a ligninolytic fungus Trametes gallica (2004), Prep. Biochem. Biotechnol., 34, 179-194.
[Rosconi 2005] Rosconi, F.; Fraguas, L.F.; Martinez-Drets, G.; Castro-Sowinski, S. Purification and characterization of a periplasmic laccase produced by Sinorhizobium meliloti (2005), Enzyme Microb. Technol., 36, 800-807.
[Skalova 2007] Skalova, T.; Dohnalek, J.; Ostergaard, L.H.; Ostergaard, P.R.; Kolenko, P.; Duskova, J.; Hasek, J. Crystallization and preliminary X-ray diffraction analysis of the small laccase from Streptomyces coelicolor (2007), Acta Crystallogr. Sect. F, 63, 1077-1079.
[Dube 2008] Dube, E.; Shareck, F.; Hurtubise, Y.; Daneault, C.; Beauregard, M. Homologous cloning, expression, and characterisation of a laccase from Streptomyces coelicolor and enzymatic decolourisation of an indigo dye (2008), Appl. Microbiol. Biotechnol., 79, 597-603.
[Li 2010] Li, M.; Zhang, G.; Wang, H.; Ng, T. Purification and characterization of a laccase from the edible wild mushroom Tricholoma mongolicum (2010), J. Microbiol. Biotechnol., 20, 1069-1076.
[Galai 2008] Galai, S.; Limam, F.; Marzouki, M.N. A new Stenotrophomonas maltophilia strain producing laccase. Use in decolorization of synthetics dyes (2008), Appl. Biochem. Biotechnol., 158, 416-431.
[Nicolini 2013] Nicolini, C.; Bruzzese, D.; Cambria, M.T.; Bragazzi, N.L.; Pechkova, E. Recombinant laccase: I. Enzyme cloning and characterization (2013), J. Cell. Biochem., 114, 599-605.
[Liu 2017] Liu, Y.; Huang, L.; Guo, W.; Jia, L.; Fu, Y.; Gui, S.; Lu, F. Cloning, expression, and characterization of a thermostable and pH-stable laccase from Klebsiella pneumoniae and its application to dye decolorization (2017), Process Biochem., 53, 125-134 .
[Khatami 2022] Khatami, S.H.; Vakili, O.; Movahedpour, A.; Ghesmati, Z.; Ghasemi, H.; Taheri-Anganeh, M. Laccase Various types and applications (2022), Biotechnol. Appl. Biochem., FEHLT, 0000 .
[Gogotya 2021] Gogotya, A.; Nnolim, N.E.; Digban, T.O.; Okoh, A.I.; Nwodo, U.U. Characterization of a thermostable and solvent-tolerant laccase produced by Streptomyces sp. LAO (2021), Biotechnol. Lett., 43, 1429-1442 .
[Guan 2018] Guan, Z.B.; Luo, Q.; Wang, H.R.; Chen, Y.; Liao, X.R. Bacterial laccases promising biological green tools for industrial applications (2018), Cell. Mol. Life Sci., 75, 3569-3592 .